Enzyme: PKIA
Organism: Homo sapiens
Modification: phosphorylation
Protein name: cAMP-dependent protein kinase inhibitor alpha

Substrates and sites (the sources may list a subunit or partner of the modifying enzyme):
MYLK: Ser815 [KEA; PMID 7711037]